Haecon_GEMv05: Biopterin metabolism
Organism: Haemonchus contortus
26 reactions and 6 genes.

1. GTP 7,8-8,9-dihydrolase (MAR04160), EC 3.5.4.16
   GTP + H2O -> 6-[(1S,2R)-1,2-dihydroxy-3-triphosphooxypropyl]-7,8-dihydropterin + formate + H+  (cytosol)
   Genes: V3C99_016117
   Evidence: PMID 10727395

2. 2-amino-4-hydroxy-6-(erythro-1,2,3-trihydroxypropyl) dihydropteridine triphosphate lyase (MAR04163), EC 4.2.3.12
   6-[(1S,2R)-1,2-dihydroxy-3-triphosphooxypropyl]-7,8-dihydropterin -> 6-pyruvoyltetrahydropterin + triphosphate  (cytosol)
   Genes: V3C99_003228
   Evidence: PMID 7493990

3. tetrahydrobiopterin:NADP+ oxidoreductase (6-pyruvoyltetrahydropterin-forming) (MAR04165), EC 1.1.1.153
   6-pyruvoyltetrahydropterin + 2 H+ + 2 NADPH <-> 2 NADP+ + tetrahydrobiopterin  (cytosol)
   Genes: V3C99_002931

4. 5,6,7,8-tetrahydrobiopterin:NADP+ oxidoreductase (MAR04523), EC 1.5.1.34
   dihydrobiopterin + H+ + NADPH <-> NADP+ + tetrahydrobiopterin  (cytosol)
   Genes: V3C99_013209
   Evidence: PMID 7317032

5. 6-Lactoyl-5,6,7,8-tetrahydropterin:NADP+ 2'-oxidoreductase (MAR04166), EC 1.1.1.153, 1.1.1.220
   6-pyruvoyltetrahydropterin + H+ + NADPH -> 6-lactoyl-5,6,7,8-tetrahydropterin + NADP+  (cytosol)
   Genes: V3C99_002931
   Evidence: PMID 1883349, 2511841

6. tetrahydrobiopterin:NADP+ oxidoreductase (MAR04167), EC 1.1.1.153
   6-lactoyl-5,6,7,8-tetrahydropterin + H+ + NADPH -> NADP+ + tetrahydrobiopterin  (cytosol)
   Genes: V3C99_002931
   Evidence: PMID 1883349

7. 7,8-dihydroneopterin-3'-triphosphate phosphohydrolase (alkaline optimum) (MAR04816), EC 3.1.3.1
   6-[(1S,2R)-1,2-dihydroxy-3-triphosphooxypropyl]-7,8-dihydropterin + 3 H2O -> dihydroneopterin + 2 H+ + 3 Pi  (cytosol)
   Genes: V3C99_008215
   Evidence: PMID 1730777

8. 2-amino-4-hydroxy-6-(erythro-1,2,3-trihydroxypropyl) dihydropteridine triphosphate hydrolase (MAR04817), EC 3.5.4.16
   2,5-diamino-6-(5-triphosphoryl-3,4-trihydroxy-2-oxopentyl)-amino-4-oxopyrimidine <-> 6-[(1S,2R)-1,2-dihydroxy-3-triphosphooxypropyl]-7,8-dihydropterin + H2O  (cytosol)
   Genes: V3C99_016117
   Evidence: PMID 10727395

9. formamidopyrimidine nucleoside triphosphate amidohydrolase (MAR04833), EC 3.5.4.16
   2,5-diaminopyrimidine nucleoside triphosphate + formate + H+ <-> formamidopyrimidine nucleoside triphosphate + H2O  (cytosol)
   Genes: V3C99_016117
   Evidence: PMID 10727395

10. GTP 7,8-8,9-dihydrolase (MAR04162), EC 3.5.4.16
   GTP + H2O -> 6-[(1S,2R)-1,2-dihydroxy-3-triphosphooxypropyl]-7,8-dihydropterin + formate + H+  (nucleus)
   Genes: V3C99_016117
   Evidence: PMID 10727395

11. 2-amino-4-hydroxy-6-(erythro-1,2,3-trihydroxypropyl) dihydropteridine triphosphate hydrolase (MAR04818), EC 3.5.4.16
   2,5-diamino-6-(5-triphosphoryl-3,4-trihydroxy-2-oxopentyl)-amino-4-oxopyrimidine <-> 6-[(1S,2R)-1,2-dihydroxy-3-triphosphooxypropyl]-7,8-dihydropterin + H2O  (nucleus)
   Genes: V3C99_016117
   Evidence: PMID 10727395

12. 2-amino-4-hydroxy-6-(erythro-1,2,3-trihydroxypropyl) dihydropteridine triphosphate lyase (MAR08738), EC 4.2.3.12
   6-[(1S,2R)-1,2-dihydroxy-3-triphosphooxypropyl]-7,8-dihydropterin -> 6-pyruvoyltetrahydropterin + triphosphate  (nucleus)
   Genes: V3C99_003228

13. tetrahydrobiopterin:NADP+ oxidoreductase (6-pyruvoyltetrahydropterin-forming) (MAR08739), EC 1.1.1.153
   6-pyruvoyltetrahydropterin + 2 H+ + 2 NADPH -> 2 NADP+ + tetrahydrobiopterin  (nucleus)
   Genes: V3C99_002931

14. formamidopyrimidine nucleoside triphosphate amidohydrolase (MAR04834), EC 3.5.4.16
   2,5-diaminopyrimidine nucleoside triphosphate + formate + H+ <-> formamidopyrimidine nucleoside triphosphate + H2O  (nucleus)
   Genes: V3C99_016117
   Evidence: PMID 10727395

15. GTP 8,9-hydrolase (MAR04169), EC 3.5.4.16
   GTP + H2O -> formamidopyrimidine nucleoside triphosphate  (cytosol)
   Genes: V3C99_016117
   Evidence: PMID 10727395

16. GTP 8,9-hydrolase (MAR04170), EC 3.5.4.16
   GTP + H2O -> formamidopyrimidine nucleoside triphosphate  (nucleus)
   Genes: V3C99_016117
   Evidence: PMID 10727395

17. MAR04539, EC 4.2.1.96
   4alpha-hydroxytetrahydrobiopterin <-> H2O + O2-4a-cyclic-tetrahydrobiopterin  (cytosol)
   Genes: V3C99_005053
   Evidence: PMID 10727395, 8921004

18. MAR04541, EC 4.2.1.96
   O2-4a-cyclic-tetrahydrobiopterin <-> quinonoid dihydrobiopterin  (cytosol)
   Genes: V3C99_005053

19. 4a-hydroxytetrahydrobiopterin hydro-lyase (MAR04543), EC 4.2.1.96
   4alpha-hydroxytetrahydrobiopterin <-> H2O + quinonoid dihydrobiopterin  (cytosol)
   Genes: V3C99_005053
   Evidence: PMID 1988938, 1355046, 10727395

20. MAR04540, EC 4.2.1.96
   4alpha-hydroxytetrahydrobiopterin <-> H2O + O2-4a-cyclic-tetrahydrobiopterin  (nucleus)
   Genes: V3C99_005053
   Evidence: PMID 10727395, 8921004

21. MAR04542, EC 4.2.1.96
   O2-4a-cyclic-tetrahydrobiopterin <-> quinonoid dihydrobiopterin  (nucleus)
   Genes: V3C99_005053
   Evidence: PMID 8921004

22. 4a-hydroxytetrahydrobiopterin hydro-lyase (MAR04544), EC 4.2.1.96
   4alpha-hydroxytetrahydrobiopterin <-> H2O + quinonoid dihydrobiopterin  (nucleus)
   Genes: V3C99_005053
   Evidence: PMID 1988938, 1355046, 10727395

23. 2,5-diaminopyrimidine nucleoside triphosphate mutase (MAR04835), EC 3.5.4.16
   2,5-diamino-6-(5-triphosphoryl-3,4-trihydroxy-2-oxopentyl)-amino-4-oxopyrimidine <-> 2,5-diaminopyrimidine nucleoside triphosphate  (cytosol)
   Genes: V3C99_016117
   Evidence: PMID 10727395

24. 2,5-diaminopyrimidine nucleoside triphosphate mutase (MAR04836), EC 3.5.4.16
   2,5-diamino-6-(5-triphosphoryl-3,4-trihydroxy-2-oxopentyl)-amino-4-oxopyrimidine <-> 2,5-diaminopyrimidine nucleoside triphosphate  (nucleus)
   Genes: V3C99_016117
   Evidence: PMID 10727395

25. 4a-hydroxytetrahydrobiopterin hydro-lyase (MAR08538), EC 4.2.1.96
   4alpha-hydroxytetrahydrobiopterin -> dihydrobiopterin + H2O  (cytosol)
   Genes: V3C99_005053

26. MAR08740
   5-methyl-THF + dihydrobiopterin -> 5,10-methylene-THF + H+ + tetrahydrobiopterin  (cytosol)